mTORC2 complex
Organism: Homo sapiens
Complex Portal accession: CPX-4402
Also called: Mammalian target of rapamycin complex 2; Mammalian TORC2; mTOR complex 2; Mechanistic target of rapamycin complex 2; Mammalian TOR complex 2
Assembly: Heterodecamer

Serine/threonine protein kinase complex that regulates cellular processes including cell growth, survival and organization of the cytoskeleton in response to hormones and growth factors by way of, directly or indirectly, affecting the phosphorylation of several substrate proteins. While rapamycin acutely and directly inhibits mTORC1 (CPX-503), only chronic administration of rapamycin can inhibit mTORC2 in some, but not all, cell lines or tissues. There is also emerging evidence for a role for mTORC2 in cancer.

Properties: mTORC2 is an obligate dimer which adopts a cage-like architecture. The dimeric interfaces are mainly formed by interactions between the FAT domains of MTOR subunits.

Gene Ontology: protein serine/threonine kinase activity (GO:0004674); positive regulation of cell growth (GO:0030307); cellular response to nutrient levels (GO:0031669); negative regulation of apoptotic process (GO:0043066); cytoskeleton organization (GO:0007010); TORC2 complex (GO:0031932)

Components:
MTOR (Serine/threonine-protein kinase mTOR, UniProt P42345), 2 copies
PRR5 (Proline-rich protein 5, UniProt P85299), 2 copies
RICTOR (Rapamycin-insensitive companion of mTOR, UniProt Q6R327), 2 copies
MAPKAP1 (Target of rapamycin complex 2 subunit MAPKAP1, UniProt Q9BPZ7), 2 copies
MLST8 (Target of rapamycin complex subunit LST8, UniProt Q9BVC4), 2 copies

Disease: Cancer [MONDO:0004992]: A malignant neoplasm in which new abnormal tissue grow by excessive cellular division and proliferation more rapidly than normal and continues to grow after the stimuli that initiated the new growth cease.
EC: 2.7.11.1
Rhea reactions: RHEA:17989, RHEA:46608
Reactome: R-HSA-198626
PDB structures: 4jsn, 4jt5, 4jsx, 4jsp, 5zcs, 4jsv, 4jt6
EMDB maps: EMD-6913, EMD-6501
Evidence: physical interaction evidence used in manual assertion (ECO:0000353); intact:EBI-1567953
References: PMID 29567957, PMID 22500797, PMID 29424687, PMID 15268862, PMID 17461779